SynGO synapse annotation of Rap1b
GO-CAM causal activity model. Organism: Mus musculus.
Rationale: From Results section: "Thin spines are typically considered immature, while stubby and mushroom spines are typically considered mature (Nimchinsky et al., 2002). We overexpessed HSV-Rap1b-GFP or HSV-DN-Akt-GFP into NAc either alone or together for 3 days (Figures 4B and 4C). Rap1b overexpression increased the total density of dendritic spines in NAc MSNs, an effect blocked by concurrent overexpression of DN-Akt; 3-day DN-Akt overexpression by itself did not affect total spine density (Figure 4D). Of the spine subtypes, Rap1b induced a selective increase in the density of thin spines in NAc, an effect blocked by concomitant overexpression of DN-Akt (Figures 4E-4G)." "First, we found that Rap1b overexpression alone, but not in combination with DN-Akt, reduced mean spine head diameter across all spine classes (Figure 4H). To determine if this reflects changes within particular spine types, we analyzed cumulative plots of spine head diameter separately for thin, stubby, and mushroom spines and found that Rap1b overexpression produced a leftward shift in the cumulative curve of both mushroom and stubby spines, indicative of a reduction in head diameter for these spine types. No significant change in the cumulative curve of thin spines was detected (Figures 4I-4K). Collectively, these spine data indicate that the reduction in mean spine head diameter upon Rap1b overexpression in NAc MSNs stems from both an increase in thin spine density and a reduction in the head diameter of more mature spines." From Discussion: "We found that short-term disruption of Akt activity inhibits Rap1b's ability to induce de novo thin spine formation in NAc MSNs, indicating that Akt is a key mediator of Rap1b's effects on synaptic structural plasticity in NAc." 9/4/2018 Pim Fig.5: "Rap1b and Akt are Necessary for Cocaine-Induced Spine Remodeling in NAc MSNs". Experimental description: From supplemental procedures: "HSV expressing mouse Rap1b was generated in a vector expressing GFP following established protocols (Maze et al., 2010)." Spine morphology was assessed also on mouse brain tissue. From supplemental procedures: "Dendritic spines from HSV-infected neurons were imaged and analyzed using established procedures (Dietz et al., 2012; Gancarz et al., 2015; Golden et al., 2013). HSVs were infused into mice using protocols described in detail below. Mice were trans-cardially perfused for 30-seconds with 1x PBS to clear blood from tissues, followed by 7-minutes of 4% PFA at a flow rate of 7 mls/minute. Brains were post-fixed overnight at 4°C in 4%PFA.

Annotated activities:
1. activity of Rap1b [confocal microscopy, over expression analysis: PMID 26844834]
   part of: modification of postsynaptic structure (occurs in glutamatergic synapse (part of basal ganglion)) [PMID 26844834]

Gene products: Rap1b